Glycogen biosynthesis in Oceanobacillus iheyensis (strain DSM 14371 / CIP 107618 / JCM 11309 / KCTC 3954 / HTE831)

Class: Glycan biosynthesis

Member: Glycogen synthase, gene glgA (OB0409), UniProt Q8ET54, EC 2.4.1.21
  [(1->4)-alpha-D-glucosyl](n) + ADP-alpha-D-glucose = [(1->4)-alpha-D-glucosyl](n+1) + ADP + H(+) [RHEA:18189]
  Function: Synthesizes alpha-1,4-glucan chains using ADP-glucose.
  Evidence for the pathway: by sequence model
Member: 1,4-alpha-glucan branching enzyme GlgB, gene glgB (OB0406), UniProt Q8CZE8, EC 2.4.1.18
  Transfers a segment of a (1->4)-alpha-D-glucan chain to a primary hydroxy group in a similar glucan chain.
  Function: Catalyzes the formation of the alpha-1,6-glucosidic linkages in glycogen by scission of a 1,4-alpha-linked oligosaccharide from growing alpha-1,4-glucan chains and the subsequent attachment of the oligosaccharide to the alpha-1,6 position.
  Evidence for the pathway: by sequence model
Member: Glucose-1-phosphate adenylyltransferase, gene glgC (OB0407), UniProt Q8ET56, EC 2.7.7.27
  alpha-D-glucose 1-phosphate + ATP + H(+) = ADP-alpha-D-glucose + diphosphate [RHEA:12120]
  Evidence for the pathway: by sequence model
